Dimethoate
Caenorhabditis elegans, Comparative Toxicogenomics Database, MeSH D004117

Dimethoate results in decreased activity of protein:
- ACHE (PMID 18569613)
